aflatoxins B1 and G1 biosynthesis

Organisms with evidence: Aspergillus parasiticus
Source: MetaCyc
The source copy stores no step order; order and directions below are inferred from shared metabolites.

Steps:
1. S-adenosyl-L-methionine + sterigmatocystin => 8-O-methylsterigmatocystin + S-adenosyl-L-homocysteine + H+ (EC 2.1.1.110; 2.1.1.110-RXN)
   enzyme: sterigmatocystin O-methyltransferase [Aspergillus parasiticus], encoded by omtA (P875_00052999-1); inhibited by iodoacetamide, N-ethylmaleimide, mercuriphenyl acetate, S-adenosyl-L-homocysteine (competitive), Zn2+, Cu2+, Hg2+, Fe2+
2. 8-O-methylsterigmatocystin + 2 reduced [NADPH-hemoprotein reductase] + 2 oxygen => aflatoxin B1 + 2 oxidized [NADPH-hemoprotein reductase] + H2O + CO2 + methanol (EC 1.14.14.117; RXN-9497)
   enzyme: 8-O-methylsterigmatocystin monooxygenase [Aspergillus parasiticus], encoded by ordA (P875_00052985)
3. 8-O-methylsterigmatocystin => aflatoxin G1 (RXN-9498)
   no enzyme is linked to this step in the database
   follows step 1

Genes (2): omtA, ordA

Identifier: PWY-5959
Pathway class: Toxin Biosynthesis
Part of: superpathway of aflatoxin biosynthesis
Expected taxonomic range: Fungi
